Oxidative phosphorylation in Paracoccus denitrificans

Class: Energy metabolism

Member: Cytochrome c oxidase subunit 1-alpha, gene ctaDI, UniProt P08305, EC 7.1.1.9
  4 Fe(II)-[cytochrome c] + O2 + 8 H(+)(in) = 4 Fe(III)-[cytochrome c] + 2 H2O + 4 H(+)(out) [RHEA:11436]
  Cofactors: Cu(2+), heme
  Location: Cell inner membrane; Multi-pass membrane protein
  Function: Subunit I and II form the functional core of the enzyme complex. Electrons originating in cytochrome c are transferred via heme a and Cu(A) to the binuclear center formed by heme a3 and Cu(B). This cytochrome c oxidase shows proton pump activity across the membrane in addition to the electron transfer.
Member: Cytochrome c oxidase subunit 1-beta, gene ctaDII, UniProt P98002, EC 7.1.1.9
  4 Fe(II)-[cytochrome c] + O2 + 8 H(+)(in) = 4 Fe(III)-[cytochrome c] + 2 H2O + 4 H(+)(out) [RHEA:11436]
  Cofactors: Cu(2+), heme
  Location: Cell inner membrane; Multi-pass membrane protein
  Function: Subunit I and II form the functional core of the enzyme complex. Electrons originating in cytochrome c are transferred via heme a and Cu(A) to the binuclear center formed by heme a3 and Cu(B). This cytochrome c oxidase shows proton pump activity across the membrane in addition to the electron transfer.
